Mometasone Furoate
Arion lusitanicus, Comparative Toxicogenomics Database, MeSH D000068656

Effects on cell and tissue processes:
- Mometasone Furoate results in increased positive regulation of mucus secretion, in Body Regions (PMID 21132841)
